MNXR161360: Phospholipid: diacylglycerol acyltransferase (16:1(9Z)/16:1(9Z)/18:3(6Z,9Z,12Z))

Reaction: 1-18:2(9Z,12Z)-2-lysophosphatidylcholine + Triacylglycerol (16:1(9Z)/16:1(9Z)/18:3(6Z,9Z,12Z)) = Phosphatidylcholine(18:2(9Z,12Z)/18:3(6Z,9Z,12Z)) + 1,2-Diacyl-sn-glycerol (dihexadec-9-enoyl, n-C16:1)
Not balanced or not checked.
Compounds:
- 1-18:2(9Z,12Z)-2-lysophosphatidylcholine (MNXM1091653; biggM:1agpc182)
- Triacylglycerol (16:1(9Z)/16:1(9Z)/18:3(6Z,9Z,12Z)) (MNXM1094198; biggM:tag1619Z1619Z183n6)
- Phosphatidylcholine(18:2(9Z,12Z)/18:3(6Z,9Z,12Z)) (MNXM1093784; biggM:pc182n6183n6)
- 1,2-Diacyl-sn-glycerol (dihexadec-9-enoyl, n-C16:1) (MNXM3774; biggM:12dgr161), C35H64O5, charge 0, SMILES CCCCCCC=CCCCCCCCC(=O)OCC(CO)OC(=O)CCCCCCCC=CCCCCCC

The same reaction in each source database:
- BiGG PLDAGAT_HDE_HDE_GLNA_PC_5_c (Phospholipid: diacylglycerol acyltransferase (16:1(9Z)/16:1(9Z)/18:3(6Z,9Z,12Z))): 1-18:2(9Z,12Z)-2-lysophosphatidylcholine + Triacylglycerol (16:1(9Z)/16:1(9Z)/18:3(6Z,9Z,12Z)) = 1,2-Diacyl-sn-glycerol (dihexadec-9-enoyl, n-C16:1) + Phosphatidylcholine(18:2(9Z,12Z)/18:3(6Z,9Z,12Z))
